Organism: Picrophilus torridus (strain ATCC 700027 / DSM 9790 / JCM 10055 / NBRC 100828 / KAW 2/3)

Sub-pathway: glycine from L-serine
Step 1 of 1: Serine hydroxymethyltransferase, gene glyA (PTO0611), UniProt Q6L1F6, EC 2.1.2.-
  Cofactors: pyridoxal 5'-phosphate
  Location: Cytoplasm
  Function: Catalyzes the reversible interconversion of serine and glycine with a modified folate serving as the one-carbon carrier. Also exhibits a pteridine-independent aldolase activity toward beta-hydroxyamino acids, producing glycine and aldehydes, via a retro-aldol mechanism.
  Evidence for the pathway: by sequence model

Pathway: glycine biosynthesis (amino-acid biosynthesis) in Picrophilus torridus (strain ATCC 700027 / DSM 9790 / JCM 10055 / NBRC 100828 / KAW 2/3).
